Ibacitabine (INN)
KEGG drug D07200

[Properties]
- Formula: C9H12IN3O4
- Exact mass: 352.9873
- Mol weight: 353.11

[Efficacy]
- Antiviral

[Class]
- Antiviral
- DG01440  Arabinofuranosyl type antiviral

[Classification]
- Anatomical Therapeutic Chemical (ATC) classification > D DERMATOLOGICALS > D06 ANTIBIOTICS AND CHEMOTHERAPEUTICS FOR DERMATOLOGICAL USE > D06B CHEMOTHERAPEUTICS FOR TOPICAL USE > D06BB Antivirals > D06BB08 Ibacitabine
- Drug groups > Antiviral > DG01440  Arabinofuranosyl type antiviral

[Comment]
- ATC code: D06BB08

[Cross-references]
- CAS: 611-53-0
- PubChem: 51091538
- LigandBox: D07200
- NIKKAJI: J252.498H
